Automatic matches of the figure's words to Homo sapiens gene names (unchecked): AKT1, PIK3R1, MTOR

Caption: Schematic diagram of the mechanism by which DZXYP regulates the PI3K/AKT/mTOR signaling pathway, leading to the accumulation of ROS in BC, thereby inhibiting the malignant progression of BC. (The figure is created via Adobe Illustrator). BC, breast cancer; DZXYP, Danzhi Xiaoyao Powder; ROS, reactive oxygen species
Paper: Network pharmacology approach and experimental verification of Danzhi Xiaoyao Powder for breast cancer treatment based on UHPLC-Q-Orbitrap HRMS. Kan Ni, et al. Transl Cancer Res. 2026 Apr 28;15(4). PMC13190947, F7
Pathway figure: Mechanism by which DZXYP regulates the PI3K/AKT/mTOR signaling pathway, leading to the accumulation of ROS in BC, thereby inhibiting the malignant progression of BC
